# AKAP5-TRPA1 complex

Organism: Homo sapiens
Source: CORUM
Cell line: HEK293 cells
Purification: affinity technology
Reference: PMID 18701070

During both PKA- and PKC-mediated phosphorylation of TRPA1, the scaffolding protein A-kinase anchoring protein 79/150 (AKAP) plays an essential role in anchoring these kinases to TRPA1. AKAP79/150 Is essential for sensitization of TRPV1 via PKC and PKA pathways (PMID: 31670612).

Subunits (2):
- AKAP5 (A-kinase anchoring protein 5): A-kinase anchor protein 5
- TRPA1 (transient receptor potential cation channel subfamily A member 1): Transient receptor potential cation channel subfamily A member 1

Synonyms: AKAP79/150-TRPA1 complex
Functions: sensitization; regulation of calcium ion import across plasma membrane
